hsa-miR-518a-5p
Homo sapiens, DIANA-TarBase

Experimentally supported targets (112):
- WDR82 (WD repeat domain 82)
- MOB1B (MOB kinase activator 1B)
- PRELID3B (PRELI domain containing 3B)
- PEX26 (peroxisomal biogenesis factor 26)
- VDAC1 (voltage dependent anion channel 1)
- COL1A1 (collagen type I alpha 1 chain)
- PLK2 (polo like kinase 2)
- RTN4 (reticulon 4)
- NONO (non-POU domain containing octamer binding)
- ZMYM4 (zinc finger MYM-type containing 4)
- ZCCHC14 (zinc finger CCHC-type containing 14)
- UBB (ubiquitin B)
- C6orf62 (chromosome 6 open reading frame 62)
- CCDC149 (coiled-coil domain containing 149)
- ELK4 (ETS transcription factor ELK4)
- CCNI (cyclin I)
- CHAF1A (chromatin assembly factor 1 subunit A)
- SMARCD3 (SWI/SNF related BAF chromatin remodeling complex subunit D3)
- ZBTB20 (zinc finger and BTB domain containing 20)
- UBXN7 (UBX domain protein 7)
- ZNF592 (zinc finger protein 592)
- PHIP (PHIP subunit of CUL4-Ring ligase complex)
- PAIP1 (poly(A) binding protein interacting protein 1)
- APPBP2 (amyloid beta precursor protein binding protein 2)
- SUPT3H (SPT3 homolog, SAGA and STAGA complex component)
- SMIM14 (small integral membrane protein 14)
- WDFY3 (WD repeat and FYVE domain containing 3)
- SMARCA1 (SNF2 related chromatin remodeling ATPase 1)
- MYO10 (myosin X)
- PPP6R3 (protein phosphatase 6 regulatory subunit 3)
- SLC39A14 (solute carrier family 39 member 14)
- TOMM70 (translocase of outer mitochondrial membrane 70)
- SND1 (staphylococcal nuclease and tudor domain containing 1)
- SLC25A5 (solute carrier family 25 member 5)
- MESD (mesoderm development LRP chaperone)
- G6PC2 (glucose-6-phosphatase catalytic subunit 2)
- OTUD1 (OTU deubiquitinase 1)
- CCNK (cyclin K)
- GOSR1 (golgi SNAP receptor complex member 1)
- RCAN1 (regulator of calcineurin 1)
- SYT16 (synaptotagmin 16)
- USP34 (ubiquitin specific peptidase 34)
- FAT1 (FAT atypical cadherin 1)
- SRRM2 (serine/arginine repetitive matrix 2)
- SCD (stearoyl-CoA desaturase)
- USH2A (usherin)
- POLR1A (RNA polymerase I subunit A)
- FNDC3B (fibronectin type III domain containing 3B)
- CCND1 (cyclin D1)
- SLC71A1 (solute carrier family 71 member 1)
- WIPI2 (WD repeat domain, phosphoinositide interacting 2)
- PPP1R12A (protein phosphatase 1 regulatory subunit 12A)
- MIB1 (MIB E3 ubiquitin protein ligase 1)
- SOD2 (superoxide dismutase 2)
- PLS1 (plastin 1)
- KAT6A (lysine acetyltransferase 6A)
- CLTA (clathrin light chain A)
- NEUROD1 (neuronal differentiation 1)
- RHOB (ras homolog family member B)
- CEP250 (centrosomal protein 250)
- OXSR1 (oxidative stress responsive kinase 1)
- PFN1 (profilin 1)
- NR2F2 (nuclear receptor subfamily 2 group F member 2)
- RAB3GAP1 (RAB3 GTPase activating protein catalytic subunit 1)
- PISD (phosphatidylserine decarboxylase)
- TRIM59 (tripartite motif containing 59)
- ATF7IP (activating transcription factor 7 interacting protein)
- FGD1 (FYVE, RhoGEF and PH domain containing 1)
- JMY (junction mediating and regulatory protein, p53 cofactor)
- TJP1 (tight junction protein 1)
- PGK1 (phosphoglycerate kinase 1)
- SF3A3 (splicing factor 3a subunit 3)
- NCOA3 (nuclear receptor coactivator 3)
- FOXK1 (forkhead box K1)
- DUSP5 (dual specificity phosphatase 5)
- CCDC198 (coiled-coil domain containing 198)
- UBFD1 (ubiquitin family domain containing 1)
- SSR1 (signal sequence receptor subunit 1)
- VPS54 (VPS54 subunit of GARP complex)
- ARHGEF10 (Rho guanine nucleotide exchange factor 10)
- RYBP (RING1 and YY1 binding protein)
- TRIP10 (thyroid hormone receptor interactor 10)
- SSR3 (signal sequence receptor subunit 3)
- ANKHD1-EIF4EBP3 (ANKHD1-EIF4EBP3 readthrough)
- RANBP10 (RAN binding protein 10)
- NUCLEOLIN (nucleolin multifunctional protein)
- PCF11 (PCF11 cleavage and polyadenylation factor subunit)
- RPL22 (ribosomal protein L22)
- RABGAP1L (RAB GTPase activating protein 1 like)
- FAM20C (FAM20C golgi associated secretory pathway kinase)
- MAP1B (microtubule associated protein 1B)
- TXNRD1 (thioredoxin reductase 1)
- HIPK3 (homeodomain interacting protein kinase 3)
- HAS2 (hyaluronan synthase 2)
- MTR (5-methyltetrahydrofolate-homocysteine methyltransferase)
- GSAP (gamma-secretase activating protein)
- ASB1 (ankyrin repeat and SOCS box containing 1)
- DDB1 (damage specific DNA binding protein 1)
- COPB1 (coat protein complex I subunit beta 1)
- CNTRL (centriolin)
- CTCF (CCCTC-binding factor)
- AFTPH (aftiphilin)
- PFDN2 (prefoldin subunit 2)
- TRAPPC13 (trafficking protein particle complex subunit 13)
- RRM2 (ribonucleotide reductase regulatory subunit M2)
- SLC7A2 (solute carrier family 7 member 2)
- KARS1 (lysyl-tRNA synthetase 1)
- ARF1 (ARF GTPase 1)
- RGMB (repulsive guidance molecule BMP co-receptor b)
- PPM1G (protein phosphatase, Mg2+/Mn2+ dependent 1G)
- EIF4B (eukaryotic translation initiation factor 4B)
- INSYN1 (inhibitory synaptic factor 1)
